Ornithine carbamoyltransferase (gene ARCB, UniProt C0MBK6, HMDBP12459); also called OTCase

Organism: Streptococcus equi subsp. equi 4047
EC: 2.1.3.3
Specific function: Reversibly catalyzes the transfer of the carbamoyl group from carbamoyl phosphate (CP) to the N(epsilon) atom of ornithine (ORN) to produce L-citrulline.
Domains: OTCace (PF00185), OTCace_N (PF02729)

Associated metabolites
Carbamoyl

Pathways
Arginine biosynthesis (map00220); Biosynthesis of amino acids (map01230); Biosynthesis of secondary metabolites (map01110); L-arginine degradation via ADI pathway

Gene Ontology
Biological process: arginine catabolic process to ornithine; arginine deiminase pathway
Cellular component: cytoplasm
Molecular function: amino acid binding; ornithine carbamoyltransferase activity

References
PMID 19325880